Organism: Homo sapiens

Receptors in cell-cell communication lists:
1. GRIA1 (Glutamate receptor 1): listed by CellChatDB v2; Glutamate signalling; non-protein signaling; PMID 24155668, 14612154
2. GRIA2 (Glutamate receptor 2): listed by CellChatDB v2; Glutamate signalling; non-protein signaling; PMID 24155668, 14612154
3. GRIA3 (Glutamate receptor 3): listed by CellChatDB v2; Glutamate signalling; non-protein signaling; PMID 24155668, 14612154
4. GRIA4 (Glutamate receptor 4): listed by CellChatDB v2; Glutamate signalling; non-protein signaling; PMID 24155668, 14612154
5. GRIK1 (Glutamate receptor ionotropic, kainate 1): listed by CellChatDB v2; Glutamate signalling; non-protein signaling; PMID 24155668, 14612154
6. GRIK1+GRIK4: listed by CellChatDB v2; Glutamate signalling; non-protein signaling; PMID 24155668, 31776169, 32594024
7. GRIK1+GRIK5: listed by CellChatDB v2; Glutamate signalling; non-protein signaling; PMID 24155668, 31776169, 32594024
8. GRIK2 (Glutamate receptor ionotropic, kainate 2): listed by CellChatDB v2; Glutamate signalling; non-protein signaling; PMID 24155668, 14612154
9. GRIK2+GRIK4: listed by CellChatDB v2; Glutamate signalling; non-protein signaling; PMID 24155668, 31776169, 32594024
10. GRIK2+GRIK5: listed by CellChatDB v2; Glutamate signalling; non-protein signaling; PMID 24155668, 31776169, 32594024
11. GRIK3 (Glutamate receptor ionotropic, kainate 3): listed by CellChatDB v2; Glutamate signalling; non-protein signaling; PMID 24155668, 14612154
12. GRIK3+GRIK4: listed by CellChatDB v2; Glutamate signalling; non-protein signaling; PMID 24155668, 31776169, 32594024
13. GRIK3+GRIK5: listed by CellChatDB v2; Glutamate signalling; non-protein signaling; PMID 24155668, 31776169, 32594024
14. GRIN1+GRIN2A: listed by CellChatDB v2; Glutamate signalling; non-protein signaling; PMID 24155668, 31776169, 32594024
15. GRIN1+GRIN2B: listed by CellChatDB v2; Glutamate signalling; non-protein signaling; PMID 24155668, 31776169, 32594024
16. GRIN1+GRIN2C: listed by CellChatDB v2; Glutamate signalling; non-protein signaling; PMID 24155668, 31776169, 32594024
17. GRIN1+GRIN2D: listed by CellChatDB v2; Glutamate signalling; non-protein signaling; PMID 24155668, 31776169, 32594024
18. GRM1 (Metabotropic glutamate receptor 1): listed by CellChatDB v2; Glutamate signalling; non-protein signaling; PMID 24155668, 14612154
19. GRM2 (Metabotropic glutamate receptor 2): listed by CellChatDB v2; Glutamate signalling; non-protein signaling; PMID 24155668, 14612154
20. GRM3 (Metabotropic glutamate receptor 3): listed by CellChatDB v2; Glutamate signalling; non-protein signaling; PMID 24155668, 14612154
21. GRM4 (Metabotropic glutamate receptor 4): listed by CellChatDB v2; Glutamate signalling; non-protein signaling; PMID 24155668, 14612154
22. GRM5 (Metabotropic glutamate receptor 5): listed by CellChatDB v2; Glutamate signalling; non-protein signaling; PMID 24155668, 14612154
23. GRM6 (Metabotropic glutamate receptor 6): listed by CellChatDB v2; Glutamate signalling; non-protein signaling; PMID 24155668, 14612154
24. GRM7 (Metabotropic glutamate receptor 7): listed by CellChatDB v2; Glutamate signalling; non-protein signaling; PMID 24155668, 14612154
25. GRM8 (Metabotropic glutamate receptor 8): listed by CellChatDB v2; Glutamate signalling; non-protein signaling; PMID 24155668, 14612154

Ligand: SLC1A6+GLS